Organism: Escherichia coli K-12 MG1655
Source: ECMDB

Reactions of these enzymes among the pathway's metabolites:
1. cis-Aconitic acid + Water <=> Isocitric acid (R01900; PMID 21988831); enzyme: Aconitate hydratase 1 (acnA), Aconitate hydratase 2 (acnB), Uncharacterized protein ybhJ (ybhJ)
2. Isocitric acid <=> Succinic acid + Glyoxylic acid; enzyme: Isocitrate lyase (aceA)
3. Glyoxylic acid + Water + Acetyl-CoA => Coenzyme A + Hydrogen ion + L-Malic acid; enzyme: Malate synthase G (glcB)
4. L-Malic acid + NAD => Oxalacetic acid + NADH (PMID 22102590); enzyme: Malate dehydrogenase (mdh)
5. Oxalacetic acid + Water + Acetyl-CoA => Citric acid + Coenzyme A + Hydrogen Ion; enzyme: Citrate synthase (gltA)
6. Citric acid <=> cis-Aconitic acid + Water (R01325; PMID 21988831); enzyme: Aconitate hydratase 1 (acnA), Aconitate hydratase 2 (acnB), Uncharacterized protein ybhJ (ybhJ)
7. Water + cis-Aconitic acid <=> Citric acid; enzyme: Aconitate hydratase 1 (acnA), Aconitate hydratase 2 (acnB), Uncharacterized protein ybhJ (ybhJ)
8. Citric acid <=> Isocitric acid (R01324; PMID 22102590); enzyme: Aconitate hydratase 1 (acnA), Aconitate hydratase 2 (acnB), Uncharacterized protein ybhJ (ybhJ)

Proteins:
Aconitate hydratase 1 (acnA, b1276, P25516); Aconitate hydratase 2 (acnB, b0118, P36683); Citrate synthase (gltA, b0720, P0ABH7); Isocitrate lyase (aceA, b4015, P0A9G6); Malate dehydrogenase (mdh, b3236, P61889); Malate synthase G (glcB, b2976, P37330); Uncharacterized protein ybhJ (ybhJ, b0771, P75764)

Metabolites:
Acetyl-CoA; Citric acid; Coenzyme A; Glyoxylic acid; Hydrogen ion; Isocitric acid; L-Malic acid; Magnesium; NAD; NADH; Oxalacetic acid; Succinic acid; Water; cis-Aconitic acid; trans-Aconitic acid

Pathway: Secondary Metabolites: Glyoxylate cycle (PW000967)